SEED subsystem: Phenylpropionate Degradation

Variant code:
1-complete set,
2-doubtfull cases

ScenarioInput CompoundsOutput CompoundsPaint on MapStatus in 1116007.3



Phenylalanine metabolism (link to KEGG)